MNXR184840: reaction in the MetaNetX namespace

Reaction: Carboxylates + sphinganine = CPD3DJ-82 + H2O
Not balanced or not checked.
Compounds:
- Carboxylates (MNXM496984; seedM:cpd26675), CHO2*, charge 0, SMILES [*]C(=O)O[H]
- sphinganine (MNXM733692; chebi:57817), C18H40NO2, charge 1, SMILES CCCCCCCCCCCCCCC[C@@H](O)[C@@H]([NH3+])CO
- CPD3DJ-82 (MNXM507086; seedM:cpd26597), C19H38NO3*, charge 0, SMILES [*]C(=O)N[C@@H](CO)[C@H](O)CCCCCCCCCCCCCCC
- H2O (WATER; mnx:WATER), H2O, charge 0, SMILES [H]O[H]

The same reaction in each source database:
- ModelSEED rxn42883: H2O + CPD3DJ-82 = Sphinganine + Carboxylates
